MNXR187748: reaction in the MetaNetX namespace

Reaction: GlcNAc-1,6-anhydro-MurNAc-(L-alanyl-gamma-D-glutamyl-meso-2,6-diaminopimeloyl-D-alanine) tetrapeptide (MNXM1091359) + di-trans,octa-cis-undecaprenyl diphosphate (MNXM1364683) = CPD-17926 (MNXM744173)
Not balanced or not checked.

The same reaction in each source database:
- ModelSEED rxn47987: CPD-17926 = Bactoprenyl diphosphate + GlcNAc-1,6-anhydro-MurNAc-(L-alanyl-gamma-D-glutamyl-meso-2,6-diaminopimeloyl-D-alanine) tetrapeptide
